Curated chemical-gene interactions, Comparative Toxicogenomics Database
Organism: Rattus norvegicus

Interactions in context:
- the compound inhibits the reaction [[Cholesterol co-treated with Cholic Acid] results in decreased activity of CAT protein] (PMID 16933029)

Compound: lupeol linoleate (MeSH C403497)
